Possible Homo sapiens genes, matched automatically to the figure's text: TFG, ATF2, FBXO45, MTOR, TP53
Possible Mus musculus genes, matched automatically to the figure's text: Tfg, Atf2, Fbxo45, Mtor

Caption: Model of FBXO45-driven HCC metastasis.Under physiological conditions, wild-type TP53 maintains FBXO45 at a low expression level via the mTOR signaling pathway, which leads to low TFG levels and normal hepatocyte growth. When TP53 is mutated, mTOR signaling is activated, and FBXO45 expression is upregulated, which promotes TFG polyubiquitination and stability. Subsequently, TFG binds the transcription factor ATF2 to upregulate NF-κB p65 expression, which then activates the NF-κB pathway, leading to HCC EMT and metastasis. ATF2, activating transcription factor 2; EMT, epithelial–mesenchymal transition; FBXO45, F-box/SPRY domain protein 1; HCC, hepatocellular carcinoma; mTOR, mammalian target of rapamycin; NF-κB, nuclear factor-kappa B; TFG, Trk-fused gene
Paper: Elevated FBXO45 promotes TFG ubiquitination and drives lung metastasis of hepatocellular carcinoma. Zhen-Bao Zhu, et al. JHEP Rep. 2025 Oct;7(10). PMC12478254, F8
Pathway figure: FBXO45-driven HCC metastasis
